EC 2.3.1.69: monoterpenol O-acetyltransferase

Other names: menthol transacetylase
Class: Transferases (EC 2.-.-.-) > Acyltransferases (EC 2.3.-.-) > Transferring groups other than amino-acyl groups (EC 2.3.1.-)
Reaction catalysed:
- acetyl-CoA + a monoterpenol = CoA + a monoterpenol acetate ester
Comments:
- (-)-menthol, (+)-neomenthol, borneol, cyclohexanol and N-decanol can be acetylated.
